Caption: Omentin signaling. Omentin activates AMPK, which further blocks E-selectin expression and reduces endothelial inflammation. AMPK also activates endothelial nitric oxide (eNOS), also known as nitric oxide synthase 3 (NOS3) or constitutive NOS (cNOS), which has vasodilation effect and blocks JNK signaling. JNK activates inflammation through TNF-α-mediated COX2 effect. Moreover, omentin inhibits NF-κB signaling pathway and thus inhibits inflammation.
Paper: Adipokine Contribution to the Pathogenesis of Osteoarthritis. Daniel Azamar-Llamas, et al. Mediators Inflamm. 2017;2017:5468023. PMC5401756, F8
Pathway figure: Omentin signaling
